The Vesicular Membrane Neurensin/TMEM74 (Neurensin/TMEM74) Family (TC 8.A.122)

Transporter Classification Database family. Class 8: Accessory Factors Involved in Transport; subclass 8.A: Auxiliary transport proteins.

The Vesicular Membrane Neurensin/TMEM74 (Neurensin/TMEM74) Family Nuerensins may play important roles in neural organelle transport, transduction of nerve signals and nerve growth, and may also play a role in neurite extension. The homologous transmembrane protein 74 (TMEM74), which contains two putative transmembrane domains and exhibits high levels of mRNA in the brain, is closely associated with the pathogenesis of anxiety disorders (Shao et al. 2019). TMEM74 is decreased in the serum of patients with anxiety and the basolateral amygdaloid nucleus (BLA) in chronic stress mice. Genetic deletion of Tmem74 or selective knockdown of Tmem74 in BLA pyramidal neurons resulted in anxiety-like behaviors in mice. Whole-cell recordings in BLA pyramidal neurons revealed lower hyperpolarization-activated cation current (Ih) and greater input resistance and excitability in Tmem74(-/-) neurons than in wild-type neurons. Accordingly, surface expression of hyperpolarization-activated cyclic nucleotide-gated 1 (HCN1) channels was also lower in the BLA of Tmem74(-/-) mice. The Ih current blocker ZD7288 mimicked these effects in BLA pyramidal neurons in wild-type mice but not in Tmem74(-/-) mice. Consistent with the improvement in anxiety-like behaviors, Tmem74 overexpression restored HCN1 channel trafficking and pyramidal neuron excitability in the BLA of Tmem74(-/-) and chronic stress mice. Interactions between Tmem74 and HCN1 are physiologically relevant, and TMS1 is essential for the cellular membrane localization of Tmem74 to enhance Ih. Thus, Tmem74 coupling with HCN1 acts as a critical component in the pathophysiology of anxiety and is a potential target for new treatments of anxiety disorders (Shao et al. 2019).